MNXR161560: Phospholipid: diacylglycerol acyltransferase (18:2(9Z,12Z)/20:5(5Z,8Z,11Z,14Z,17Z)/18:2(9Z,12Z))

Reaction: 1,2-Diacyl-sn-glycerol(18:2(9Z,12Z)/20:5(5Z,8Z,11Z,14Z,17Z)) + Phosphatidylethanolamine(18:1(9Z)/18:2(9Z,12Z)) = Triacylglycerol (18:2(9Z,12Z)/20:5(5Z,8Z,11Z,14Z,17Z)/18:2(9Z,12Z)) + 1-Oleoylglycerophosphoethanolamine (Delta 9)
Not balanced or not checked.

The same reaction in each source database:
- BiGG PLDAGAT_LNA_EPA_LNA_PE_14_c (Phospholipid: diacylglycerol acyltransferase (18:2(9Z,12Z)/20:5(5Z,8Z,11Z,14Z,17Z)/18:2(9Z,12Z))): 1-Acyl-sn-glycero-3-phosphoethanolamine (n-C18:1) + Triacylglycerol (18:2(9Z,12Z)/20:5(5Z,8Z,11Z,14Z,17Z)/18:2(9Z,12Z)) = 1,2-Diacyl-sn-glycerol(18:2(9Z,12Z)/20:5(5Z,8Z,11Z,14Z,17Z)) + Phosphatidylethanolamine(18:1(9Z)/18:2(9Z,12Z))
